Integrated pathogenesis of V
Pathogenic Mechanisms of V. vulnificus and Its Role in the Development of Sepsis. Zhongying Yu, et al. Microbiologyopen. 2026 Jun;15(3). PMC13284543, F1

Integrated pathogenesis of V. vulnificus sepsis. A schematic model depicting the key steps and molecular mechanisms driving the progression from infection to sepsis, organized into four physiological tiers. (1) Invasion & adhesion: V. vulnificus utilizes flagella for motility and specific adhesins to bind the epithelial barrier. Concurrently, the bacterium employs the vibA‐F siderophore system to scavenge essential iron (Fe3+) from the host environment. The pathogen then facilitates translocation across the epithelial barrier into the systemic circulation. (2) Toxin‐mediated vascular damage: Within the vascular endothelial monolayer, the pore‐forming toxin VvhA induces membrane permeability (closed‐to‐open conformation), while the MARTX toxin disrupts the host cytoskeleton by cleaving α/β‐tubulin dimers. These combined actions compromise endothelial integrity, initiating vascular leakage. (3) Inflammation & cell death: Bacterial presence triggers the release of chemokines (IL‐8/CXCL8, CCL2/MCP‐1), recruiting neutrophils and monocytes/macrophages. Neutrophils undergo NETosis, releasing extracellular traps. Macrophages are induced to undergo necroptosis via the RIPK1/3‐MLKL pathway (forming the necrosome), releasing DAMPs that amplify the inflammatory cascade. (4) Sepsis & organ failure: The cumulative effects of vascular leakage result in tissue edema and systemic hypovolemia. Concurrently, microvascular obstruction (indicative of DIC) and hypoperfusion lead to multiple organ failure, illustrating the lethal synergy between direct cytotoxicity and host immune dysregulation

Candidate Homo sapiens genes, from OCR of the figure and alias matching: RIPK1, RIPK3, CCL2
